Pathway figure: Polyhydroxyalkanoate Production by Methanotrophs: Recent Updates and Perspectives
Paper: Polyhydroxyalkanoate Production by Methanotrophs: Recent Updates and Perspectives. Sanjay K. S. Patel, et al. Polymers (Basel). 2024 Sep;16(18). PMC11435153, F1
Automatic matches of the figure's words to Homo sapiens gene names (unchecked): MDH2, ADH5, ALDH3A2, ALDH1L1, SUCO, DDIT3, PAEP, PREP, PTPN22, LBR

Caption: The polyhydroxyalkanoate (PHA) synthesis pathway in the methanotrophs: sMMOs—soluble methane (CH4) monooxygenases, pMMOs—particulate CH4 monooxygenases, NADH/NAD+—nicotinamide adenine dinucleotide, MDH—methanol dehydrogenase, PQQ/PQQH2—pyrroloquinoline quinone, FalDH—formaldehyde dehydrogenase, FDH—formate dehydrogenase, RuMP—ribulose monophosphate pathway, PEP—phosphoenolpyruvate, phaA—3-ketothiolase, phaB—acetoacetyl-CoA-reductase, phaC—PHAs synthetase, and phaZ—polyhydroxybutyrate depolymerase
